A lipid-related gene of Saccharomyces cerevisiae S288c (LIPID MAPS Proteome Database).

Name of this entry: GTS1, Gts1p (Saccharomyces cerevisiae S288c).